Reaction: Trans Octadec 2 enoyl acyl carrier protein (MNXM1091737) + H2O (WATER) = 3R 3 Hydroxyoctadecanoyl acyl carrier protein (MNXM1091814)
Not balanced or not checked.
Compounds:
- Trans Octadec 2 enoyl acyl carrier protein (MNXM1091737; biggM:2tocdacp)
- H2O (WATER; mnx:WATER), H2O, charge 0, SMILES [H]O[H]
- 3R 3 Hydroxyoctadecanoyl acyl carrier protein (MNXM1091814; biggM:3hocdacp)

The same reaction in each source database:
- BiGG: H2O H2O + Trans Octadec 2 enoyl acyl carrier protein = 3R  3 Hydroxyoctadecanoyl acyl carrier protein

Names: 3R 3 Hydroxyoctadecanoyl acyl carrier protein hydro lyase

Source identifiers: BiGG HODHL8
MetaNetX MNXR158910
